Pathway figure: Mechanism of stimulated VSMC proliferation through the Wnt4/Dvl-1/Beta-catenin signaling pathway
Paper: MicroRNA-24 Attenuates Neointimal Hyperplasia in the Diabetic Rat Carotid Artery Injury Model by Inhibiting Wnt4 Signaling Pathway. Jian Yang, et al. Int J Mol Sci. 2016 Jun;17(6):765. PMC4926327, Figure 7
Automatic matches of the figure's words to Homo sapiens gene names (unchecked): WNT4, FZD1, CTNNB1, APC

Caption: The mechanism of stimulated VSMC proliferation through the Wnt4/Dvl-1/β-catenin signaling pathway. External stimuli could increase the expression of Wnt4 and the elevated Wnt4 activate the cytosolic protein Dvl-1 by interacting with its receptor, Frizzled receptor 1 (Fzd-1). Then, the activated Dvl-1 may influence the functional state of the complex APC-Axin-GSK-3β (consisting of adenomatous polyposis coli (APC), Axin, and glycogen synthase kinase-3β) and cadherins, resulting in the rapid increase of free β-catenin in the cytoplasm. The free β-catenin would translocate to the nucleus and bind members of the T-cell factor (TCF)/lymphoid enhancer factor (LEF) transcription factor family, regulating the expressions of downstream signaling molecules, including p21 and Cyclin D1.
